L-isoleucine biosynthesis in Brucella abortus (strain 2308)

Class: Amino-acid biosynthesis

Sub-pathway: L-isoleucine from 2-oxobutanoate
Step 2 of 4: Ketol-acid reductoisomerase (NADP(+)), gene ilvC (BAB1_1399), UniProt Q2YQN2, EC 1.1.1.86
  (2R)-2,3-dihydroxy-3-methylbutanoate + NADP(+) = (2S)-2-acetolactate + NADPH + H(+) [RHEA:22068]
  (2R,3R)-2,3-dihydroxy-3-methylpentanoate + NADP(+) = (S)-2-ethyl-2-hydroxy-3-oxobutanoate + NADPH + H(+) [RHEA:13493]
  Cofactors: Mg(2+)
  Evidence for the pathway: by sequence model
Step 3 of 4: Dihydroxy-acid dehydratase, gene ilvD (BAB1_0096), UniProt Q2YNW9, EC 4.2.1.9
  (2R)-2,3-dihydroxy-3-methylbutanoate => 3-methyl-2-oxobutanoate + H2O [RHEA:24809]
  (2R,3R)-2,3-dihydroxy-3-methylpentanoate => (S)-3-methyl-2-oxopentanoate + H2O [RHEA:27694]
  Cofactors: [2Fe-2S] cluster, Mg(2+)
  Function: Functions in the biosynthesis of branched-chain amino acids. Catalyzes the dehydration of (2R,3R)-2,3-dihydroxy-3-methylpentanoate (2,3-dihydroxy-3-methylvalerate) into 2-oxo-3-methylpentanoate (2-oxo-3-methylvalerate) and of (2R)-2,3-dihydroxy-3-methylbutanoate (2,3-dihydroxyisovalerate) into 2-oxo-3-methylbutanoate (2-oxoisovalerate), the penultimate precursor to L-isoleucine and L-valine, respectively.
  Evidence for the pathway: by sequence model
